TCP11L1: innate immunity interactions
Curated in InnateDB. Organism: Homo sapiens.

- APP physically associates with TCP11L1 (physical association). protein array, PMID 21832049